LINC complex, SUN2-SYNE3 variant
Organism: Homo sapiens
Complex Portal accession: CPX-7671
Also called: SUN2-Nesprin3 complex; SUN2-KASH3 complex; Linker of Nucleoskeleton and Cytoskeleton complex
Assembly: Heterododecamer

Forms immediately below the outer nuclear membrane and traverses the nuclear envelope to mechanically couple cytoskeletal and nuclear components across the nuclear envelope, allowing the transmission of force. SYNE3 interacts with intermediate filaments via the adapter protein plectin (Q15149).

Properties: Forms a 6:6 complex in which two constituent 3:3 complexes, two SUN trimers and three KASH dimers, are joined by a hinge formed by SUN's trimeric C-terminal heads interacting head-to-head..SUN proteins cross the approximately 50 nm peri-nuclear space and the inner nuclear membrane, enabling their N-termini to bind to nuclear structures. KASH domain proteins cross the outer nuclear membrane and have large cytoplasmic extensions to enable their N-termini to bind to the cytoskeleton. Higher order assemblies allow the formation of a branched LINC complex network

Gene Ontology: meiotic nuclear membrane microtubule tethering complex (GO:0034993); cytoskeleton-nuclear membrane anchor activity (GO:0140444)

Components:
- SYNE3 (Nesprin-3, UniProt Q6ZMZ3), 6 copies
- SUN2 (SUN domain-containing protein 2, UniProt Q9UH99), 6 copies

PDB structures: 6WME
Evidence: physical interaction evidence used in manual assertion (ECO:0000353); intact:EBI-6163172
References: PMID 33393904, PMID 22632968, PMID 33058875